# Dual specificity mitogen-activated protein kinase kinase 2 (gene MAP2K2, UniProt P36507, HMDBP09528, locus 19p13.3); also called ERK activator kinase 2, MAP kinase kinase 2, MAPK/ERK kinase 2, MAPKK 2, MEK 2

Organism: Homo sapiens
Type: enzyme
EC: 2.7.12.2
General function: Involved in protein kinase activity
Specific function: Catalyzes the concomitant phosphorylation of a threonine and a tyrosine residue in a Thr-Glu-Tyr sequence located in MAP kinases. Activates the ERK1 and ERK2 MAP kinases
Domains: Pkinase (PF00069)

## Associated metabolites
Adenosine triphosphate; ADP

## Pathways
Fc Epsilon Receptor I Signaling in Mast Cells (SMP00358); Insulin Signalling (SMP00391); Intracellular Signalling Through Adenosine Receptor A2a and Adenosine (SMP00320); Intracellular Signalling Through Adenosine Receptor A2b and Adenosine (SMP00321)

## Gene Ontology
Function: catalytic activity; binding; protein kinase activity; protein serine/threonine kinase activity; atp binding; adenyl ribonucleotide binding; adenyl nucleotide binding; purine nucleoside binding; nucleoside binding; kinase activity; transferase activity, transferring phosphorus-containing groups; transferase activity
Process: protein amino acid phosphorylation; phosphorus metabolic process; metabolic process; cellular metabolic process; phosphate metabolic process; phosphorylation

## References
PMID 15489334, PMID 18669648, PMID 19690332, PMID 18691976, PMID 19369195, PMID 15302935, PMID 17081983, PMID 18187866, PMID 18088087, PMID 19413330, PMID 16964243, PMID 17192257, PMID 17116858, PMID 11104681, PMID 8388392, PMID 9563949, PMID 16439621